Regulator: RAN (RAN, member RAS oncogene family)
Organism: Homo sapiens
Source: CollecTRI2
Regulator class: candidate transcription cofactor
Content: signed links from curated resources and from text mining of abstracts (ExTRI2); counts in brackets are statements of an increase or a decrease

Activated targets (40):
- POU5F1 (POU class 5 homeobox 1): ExTRI2; PMID 32398961
- AURKA (aurora kinase A): ExTRI2 (2 up, 0 down); PMID 25444926, 26481147, 14600264, 23963785, 20110350
- MMP2 (matrix metallopeptidase 2): ExTRI2; PMID 36209829
- BARD1 (BRCA1 associated RING domain 1): ExTRI2; PMID 20471943
- VIM (vimentin): ExTRI2; PMID 32398961
- AR (androgen receptor): ExTRI2 (2 up, 0 down); PMID 18565325, 11509567
- SPP1 (secreted phosphoprotein 1): ExTRI2 (2 up, 0 down); PMID 24749004
- SMOC2 (SPARC related modular calcium binding 2): ExTRI2; PMID 22679017
- RANBP1 (RAN binding protein 1): ExTRI2 (3 up, 0 down); PMID 9315840, 23108393, 9398678, 10779340, 10397757, 12840069, 20658144, 31163384 and 1 more
- STAT3 (signal transducer and activator of transcription 3): ExTRI2; PMID 21625522
- NFKBIA (NFKB inhibitor alpha): ExTRI2; PMID 10037782
- CXCR4 (C-X-C motif chemokine receptor 4): ExTRI2; PMID 24840182
- CD44 (CD44 molecule (IN blood group)): ExTRI2; PMID 32398961
- MET (MET proto-oncogene, receptor tyrosine kinase): ExTRI2; PMID 33234696
- XPO1 (exportin 1): ExTRI2; PMID 26673895
- CREB1 (cAMP responsive element binding protein 1): ExTRI2; PMID 11161711
- TARDBP (TAR DNA binding protein): ExTRI2; PMID 25155018
- NANOG (Nanog homeobox): ExTRI2; PMID 32398961
- MCL1 (MCL1 apoptosis regulator, BCL2 family member): ExTRI2; PMID 22090358
- HMMR (hyaluronan mediated motility receptor): ExTRI2; PMID 20471943
- KLK3 (kallikrein related peptidase 3): ExTRI2; PMID 18649734, 12124798
- ATF3 (activating transcription factor 3): ExTRI2; PMID 36209829
- CDH2 (cadherin 2): ExTRI2; PMID 32398961
- RASSF1 (Ras association domain family member 1): ExTRI2; PMID 19559616
- IL4 (interleukin 4): ExTRI2 (3 up, 0 down); PMID 34364882
- TPX2 (TPX2 microtubule nucleation factor): ExTRI2 (3 up, 1 down); PMID 18833336, 14600264, 17276916, 16287863, 11163242, 20110350, 15452138, 28205572 and 3 more
- RAP1A (RAP1A, member of RAS oncogene family): ExTRI2 (2 up, 0 down); PMID 20547757
- PDX1 (pancreatic and duodenal homeobox 1): ExTRI2 (2 up, 0 down); PMID 22114719
- PARP1 (poly(ADP-ribose) polymerase 1): ExTRI2; PMID 32398961
- CXCR3 (C-X-C motif chemokine receptor 3): ExTRI2; PMID 36209829
- DLGAP5 (DLG associated protein 5): ExTRI2; PMID 16782004, 20471943
- NUSAP1 (nucleolar and spindle associated protein 1): ExTRI2; PMID 17276916, 20471943
- BLM (BLM RecQ like helicase): ExTRI2; PMID 29017749
- CAT (catalase): ExTRI2; PMID 11911364
- GSTK1 (glutathione S-transferase kappa 1): ExTRI2; PMID 10779340
- SLTM (SAFB like transcription modulator): ExTRI2 (2 up, 0 down); PMID 32334891, 27716616
- RELA (RELA proto-oncogene, NF-kB subunit): ExTRI2; PMID 12565903
- RHOA (ras homolog family member A): ExTRI2; PMID 31209254
- SNRPA (small nuclear ribonucleoprotein polypeptide A): ExTRI2 (2 up, 0 down); PMID 25888565, 11278401
- CDC42 (cell division cycle 42): ExTRI2; PMID 23656777

Repressed targets (11):
- JUN (Jun proto-oncogene, AP-1 transcription factor subunit): ExTRI2; PMID 20965183, 20028981
- FMR1 (fragile X messenger ribonucleoprotein 1): ExTRI2; PMID 32066985
- KPNA1 (karyopherin subunit alpha 1): ExTRI2; PMID 15184398
- VRK2 (VRK serine/threonine kinase 2): ExTRI2 (0 up, 2 down); PMID 18617507
- CAPG (capping actin protein, gelsolin like): ExTRI2; PMID 18938132
- CDH1 (cadherin 1): ExTRI2; PMID 32398961
- RCC1 (regulator of chromosome condensation 1): ExTRI2; PMID 7616957
- TNF (tumor necrosis factor): ExTRI2 (0 up, 3 down); PMID 10706609
- VRK1 (VRK serine/threonine kinase 1): ExTRI2 (0 up, 2 down); PMID 18617507
- NR1D1 (nuclear receptor subfamily 1 group D member 1): ExTRI2 (0 up, 2 down); PMID 34743206
- BAX (BCL2 associated X, apoptosis regulator): ExTRI2; PMID 18690538

Targets with no sign in the literature, given a positive sign by the database's default rules (25):
- FOS (Fos proto-oncogene, AP-1 transcription factor subunit): ExTRI2; PMID 20028981
- SNORA69 (small nucleolar RNA, H/ACA box 69): ExTRI2; PMID 18003734
- NPM1 (nucleophosmin 1): ExTRI2; PMID 16041368
- RANBP9 (RAN binding protein 9): ExTRI2; PMID 12220523
- KIF17 (kinesin family member 17): ExTRI2; PMID 21488838, 20526328
- IPO9 (importin 9): ExTRI2; PMID 36747879
- KIF22 (kinesin family member 22): ExTRI2; PMID 14600264, 25981788
- KIFC1 (kinesin family member C1): ExTRI2; PMID 25981788
- APP (amyloid beta precursor protein): ExTRI2; PMID 13679510
- HIF1A (hypoxia inducible factor 1 subunit alpha): ExTRI2; PMID 25779090, 26122330
- UBE2I (ubiquitin conjugating enzyme E2 I): ExTRI2; PMID 24523287
- CASP3 (caspase 3): ExTRI2; PMID 27140445
- FGF2 (fibroblast growth factor 2): ExTRI2; PMID 26056081
- CHD4 (chromodomain helicase DNA binding protein 4): ExTRI2; PMID 24268414
- NUTF2 (nuclear transport factor 2): ExTRI2; PMID 8918934
- RANBP2 (RAN binding protein 2): ExTRI2; PMID 10318915, 9398678, 7775481
- NUMA1 (nuclear mitotic apparatus protein 1): ExTRI2; PMID 17276916
- NR1I3 (nuclear receptor subfamily 1 group I member 3): ExTRI2; PMID 20478346
- MIR126 (microRNA 126): ExTRI2; PMID 34686664
- NUP153 (nucleoporin 153): ExTRI2; PMID 17426026, 10202161
- KIF2A (kinesin family member 2A): ExTRI2; PMID 20526328
- KLK2 (kallikrein related peptidase 2): ExTRI2; PMID 12124798
- RGPD2 (RANBP2 like and GRIP domain containing 2): ExTRI2; PMID 10318915, 9398678
- EGFR (epidermal growth factor receptor): ExTRI2; PMID 32210368
- RGPD5 (RANBP2 like and GRIP domain containing 5): ExTRI2; PMID 12569660
